Organism: Homo sapiens
Modification: phosphorylation

Substrates and sites (the sources may list a subunit or partner of the modifying enzyme):
H2AX: Tyr143 [PhosphoSite, REACH, RLIMS-P, SIGNOR, Sparser; PMID 19092802, 19707781, 20823147, 21326359, 22971774, 25979708, 26941327, 27220480, 27449264, 30013081, 31045206, 31151422]

Enzyme: BAZ1B
Protein name: Tyrosine-protein kinase BAZ1B